Pathway figure: Translation regulations in PRRs
Paper: Pattern recognition receptors: function, regulation and therapeutic potential. Ruochan Chen, et al. Signal Transduct Target Ther. 2025;10(NA). PMC12246121, F11
Candidate Homo sapiens genes, from OCR of the figure and alias matching: TICAM1, MTOR, ELF2, ELF3, TNF, TIA1, EIF4E, EEF2, CLEC4E, MAP3K8, EIF5A

Caption: Translation regulations in PRRs. a Regulation of translation initiation in PRRs. For example, phosphorylation, hyperphosphorylation and dephosphorylation eukaryotic translation initiation factor induces regulation of translation, affecting most cellular PRR mRNAs’ expression, acting through the TICAM1or mTOR- mediated pathway. b Gene-specific regulation in PRRs. For example, TIA1, an ARE-binding protein, can repress the translation of TNF and other cytokine mRNAs following TLR stimulation by impeding their association with polyribosomes. c Regulation of translation elongation and termination in PRRs. For example, MAP3K8 and CLEC4E inhibit the translational machinery by dephosphorylating eukaryotic translation elongation factors, thereby suppressing PRRs-dependent cytokine production. This figure is created by BioRender (https://app.biorender.com)
